Ortholog: Xylella phage exonuclease
KEGG ortholog K27367

[Functional classification]
KEGG Orthology (KO) > Not Included in Pathway or Brite > Unclassified: genetic information processing > Viral proteins
